RHEA:72599: N-acetyl-L-aspartyl-L-glutamate(out) = N-acetyl-L-aspartyl-L-glutamate(in)

Left side:
- N-acetyl-L-aspartyl-L-glutamate [Ac-Asp-Glu(3−)] (outside): CHEBI:76931; formula C11H13N2O8, charge -3; SMILES CC(=O)N[C@@H](CC(=O)[O-])C(=O)N[C@@H](CCC(=O)[O-])C(=O)[O-]
Right side:
- N-acetyl-L-aspartyl-L-glutamate [Ac-Asp-Glu(3−)] (inside): CHEBI:76931; formula C11H13N2O8, charge -3; SMILES CC(=O)N[C@@H](CC(=O)[O-])C(=O)N[C@@H](CCC(=O)[O-])C(=O)[O-]
Reaction SMILES (left to right): CC(=O)N[C@@H](CC(=O)[O-])C(=O)N[C@@H](CCC(=O)[O-])C(=O)[O-]>>CC(=O)N[C@@H](CC(=O)[O-])C(=O)N[C@@H](CCC(=O)[O-])C(=O)[O-]
Status: approved, transport across a membrane, chemically balanced.

Enzymes curated in Swiss-Prot (4 proteins, 4 organisms):
- Homo sapiens (Human): SLC17A5, Sialin (Q9NRA2; physiological direction left-to-right; experimental; PMID:23889254)
- Mus musculus (Mouse): Slc17a5, Sialin (Q8BN82; physiological direction left-to-right; experimental; PMID:23889254)
- Ovis aries (Sheep): SLC17A5, Sialin (Q9MZD1; physiological direction left-to-right; by similarity)
- Rattus norvegicus (Rat): Slc17a5, Sialin (Q5Q0U0; physiological direction left-to-right; by similarity)

Literature: PMID:23889254
